Glycolysis in Parasynechococcus marenigrum (strain WH8102)

Class: Carbohydrate degradation

Sub-pathway: D-glyceraldehyde 3-phosphate and glycerone phosphate from D-glucose
Step 2 of 4: Glucose-6-phosphate isomerase, gene pgi (SYNW1256), UniProt Q7U6T0, EC 5.3.1.9
  alpha-D-glucose 6-phosphate = beta-D-fructose 6-phosphate [RHEA:11816]
  Location: Cytoplasm
  Evidence for the pathway: by sequence model

Sub-pathway: D-glyceraldehyde 3-phosphate from glycerone phosphate
Step 1 of 1: Triosephosphate isomerase, gene tpiA (SYNW0823), UniProt Q7U804, EC 5.3.1.1
  D-glyceraldehyde 3-phosphate = dihydroxyacetone phosphate [RHEA:18585]
  Location: Cytoplasm
  Function: Involved in the gluconeogenesis. Catalyzes stereospecifically the conversion of dihydroxyacetone phosphate (DHAP) to D-glyceraldehyde-3-phosphate (G3P).
  Evidence for the pathway: by sequence model

Sub-pathway: pyruvate from D-glyceraldehyde 3-phosphate
Step 2 of 5: Phosphoglycerate kinase, gene pgk (SYNW2329), UniProt Q7U3V0, EC 2.7.2.3
  (2R)-3-phosphoglycerate + ATP = (2R)-3-phospho-glyceroyl phosphate + ADP [RHEA:14801]
  Location: Cytoplasm
  Evidence for the pathway: by sequence model
Step 3 of 5: 2,3-bisphosphoglycerate-independent phosphoglycerate mutase, gene gpmI (SYNW0519), UniProt Q7U8U2, EC 5.4.2.12
  (2R)-2-phosphoglycerate = (2R)-3-phosphoglycerate [RHEA:15901]
  Cofactors: Mn(2+)
  Function: Catalyzes the interconversion of 2-phosphoglycerate and 3-phosphoglycerate.
  Evidence for the pathway: by sequence model
Step 4 of 5: Enolase, gene eno (SYNW2348), UniProt Q7U3T1, EC 4.2.1.11
  (2R)-2-phosphoglycerate = phosphoenolpyruvate + H2O [RHEA:10164]
  Cofactors: Mg(2+)
  Location: Cytoplasm. Secreted. Cell surface
  Evidence for the pathway: by sequence model
